MNXR163707: phosphatidylethanolamine:1-dephospho-KDO2-lipid-A ethanolaminephosphotransferase

Reaction: phosphatidylethanolamine + 1-Dephospho-KDO2-lipid A = Diacylglycerol + 1-PEtN-KDO2-lipid A
Mass and charge balanced.
EC numbers: 2.7.8.43 (lipid A phosphoethanolamine transferase)

The same reaction in each source database:
- KEGG R12202 (phosphatidylethanolamine:1-dephospho-KDO2-lipid-A ethanolaminephosphotransferase): Phosphatidylethanolamine + 1-Dephospho-KDO2-lipid A <=> Diacylglycerol + 1-PEtN-KDO2-lipid A
